Hpcal1, Ruvbl1 mouse PMID:36438486
Organism: Mus musculus
Type: Gene Ontology causal activity model

Activities:
1. activity of Hpcal1 [mutant phenotype: PMID 36438486]
   is causally upstream of or within liver development [mutant phenotype: PMID 36438486]

2. protein binding, enabled by Hpcal1 [physical interaction: PMID 36438486]

3. protein binding, enabled by Ruvbl1 [physical interaction: PMID 36438486]

Gene products: Hpcal1, Ruvbl1